Reaction: Lithocholic acid-24glucuronide, CDCA-24G (MNXM1093267) + UDP (MNXM1102128) = UDP-alpha-D-glucuronate (MNXM1104890) + lithocholate (MNXM741060)
Not balanced or not checked.

The same reaction in each source database:
- BiGG: UDP C9H11N2O12P2 + Lithocholic acid-24glucuronide, CDCA-24G = UDP-D-glucuronate + Lithocholate

Names: UDP-Glucuronosyltransferase (UGT) cytosolic (lithocholic acid); UDP-Glucuronosyltransferase (UGT) ER (lithocholic acid)

Source identifiers: BiGG LCA24GSc, BiGG LCA24GSr
MetaNetX MNXR159090
